CD36 in cardiovascular disease
The role of CD36 in cardiovascular disease. Hongyang Shu, et al. Cardiovasc Res. 2022 Jan;118(1):115-129. PMC8752351, F3

Effects of CD36 in diabetes cardiomyopathy. In healthy heart, insulin activates the PI3K-Akt pathway, thereby promoting the transportation of CD36 from the endosome to the cell membrane. At the same time, FOXO1 transcription factor promotes the expression of CD36. LCFA absorbed by CD36 acts as a mitochondrial substrate for oxidation and storage as lipids. In diabetes, increased insulin strongly activates the PI3K-Akt pathway, promoting more CD36 from the endosome to the cell membrane, and FOXO1 transcription factor also leads to a robust expression of CD36. In addition, down-regulated mir-200b-3p and upregulated mir-320 also accelerate the transcription and translation of CD36, thus further increasing the distribution of CD36 on the cell membrane, which facilitates the uptake of LCFA in cardiomyocytes. LCFA promotes the transfer of CD36 in the endosome to the cell membrane, further increasing the distribution of CD36 on the cell membrane. Intracellular LCFAs either enter the mitochondria for aerobic oxidation producing energy and the byproducts-ROS or forms triglycerides for energy storage, and the accumulation of triglycerides would trigger insulin resistance. Insulin resistance and ROS assembly deteriorate cardiac function and result in diabetic cardiomyopathy.

Text mining of the figure suggests these Homo sapiens genes: INSR, FOXO1, CD36
Text mining of the figure suggests these Mus musculus genes: Insr, Foxo1, Cd36
